Reaction: Ferricytochrome b5 = Ferrocytochrome b5
Not balanced or not checked.

The same reaction in each source database:
- BiGG: Ferrocytochrome b5 = Ferricytochrome b5

Names: Ferrocytochrome b5 recycle, cytosol

Source identifiers: BiGG CY_focytb5_c
MetaNetX MNXR97064
